A biochemical reaction

Equation
(S)-Scoulerine + [Reduced NADPH---hemoprotein reductase] + Oxygen <=> (S)-Cheilanthifoline + [Oxidized NADPH---hemoprotein reductase] + 2 H2O

Compounds
H2O (C00001, H2O)
Oxygen (C00007, O2)
(S)-Scoulerine (C02106, C19H21NO4)
[Reduced NADPH---hemoprotein reductase] (C03024)
[Oxidized NADPH---hemoprotein reductase] (C03161)
(S)-Cheilanthifoline (C05174, C19H19NO4)

Substrate-product pairs
(S)-Scoulerine / (S)-Cheilanthifoline (RC00925)

Pathways
Isoquinoline alkaloid biosynthesis (map00950)
Metabolic pathways (map01100)
Biosynthesis of secondary metabolites (map01110)

Modules
Sanguinarine biosynthesis, (S)-reticuline => sanguinarine (M00945)

Name of this reaction: (S)-scoulerine,[reduced NADPH---hemoprotein reductase]:oxygen oxidoreductase [(S)-cheilanthifoline-forming]
KEGG reaction R03834

Enzymes
1.14.21.3 Transferred to (EC 1.14.19.65)

Orthologs
(S)-cheilanthifoline synthase (CYP719A14, K21070)

Cross-references
RHEA: 20488
